Hyoscyamine (USP)
KEGG drug D00147

[Properties]
Formula: C17H23NO3
Exact mass: 289.1678
Mol weight: 289.37

[Efficacy]
Antispasmodic, Muscarinic acetylcholine receptor antagonist

[Pathways of the targets]
Calcium signaling pathway (hsa04020)
Neuroactive ligand-receptor interaction (hsa04080)
Cholinergic synapse (hsa04725)
Salivary secretion (hsa04970)
Gastric acid secretion (hsa04971)

[Class]
Neuropsychiatric agent
DG01491  Muscarinic cholinergic receptor antagonist

[Classification]
Anatomical Therapeutic Chemical (ATC) classification > A ALIMENTARY TRACT AND METABOLISM > A03 DRUGS FOR FUNCTIONAL GASTROINTESTINAL DISORDERS > A03B BELLADONNA AND DERIVATIVES, PLAIN > A03BA Belladonna alkaloids, tertiary amines > A03BA03 Hyoscyamine
Drug groups > Neuropsychiatric agent > DG01491  Muscarinic cholinergic receptor antagonist > DG00053  Hyoscyamine
Target-based classification of drugs > G Protein-coupled receptors > Rhodopsin family > Acetylcholine (muscarinic) > CHRM

[Comment]
Tropane derivative
Same as: C02046
ATC code: A03BA03
Chemical structure group: DG00053

[Cross-references]
CAS: 101-31-5
PubChem: 7847215
ChEBI: 17486
PDB-CCD: HYO[PDBj]
LigandBox: D00147
J-GLOBAL: J9.268A
